MNXR148187: lactosylceramide alpha-2,3-sialyltransferase

Reaction: CMP (MNXM1103302) + GM3 (MNXM737640) = CMP-N-acetylneuraminate (MNXM728327) + Lactosylceramide (MNXM732117)
Not balanced or not checked.
Compounds:
- CMP (MNXM1103302; chebi:60377), C9H12N3O8P, charge -2, SMILES NC1=NC(=O)N([C@@H]2O[C@H](COP(=O)([O-])[O-])[C@@H](O)[C@H]2O)C=C1
- GM3 (MNXM737640; keggG:G00108)
- CMP-N-acetylneuraminate (MNXM728327; keggG:G10616)
- Lactosylceramide (MNXM732117; keggG:G00092)
EC numbers: 2.4.3.9 (lactosylceramide alpha-2,3-sialyltransferase)

The same reaction in each source database:
- KEGG R05937: CMP-N-acetylneuraminate + Lactosylceramide <=> CMP + GM3
